Category: Protein kinase D family
Organism: Homo sapiens
Source: HGNC, mainclass

Members (3):
1. PRKD1, PRKD2, PRKD3